C1a-C1b:*-C6a:C5a-C4a; C5a-C4a:S2a-*:C1a+O5a-C1b+O4a
KEGG reaction class RC02723 (atom-type changes at the reaction centre, the different atoms and the matched atoms)

Substrate-product pairs
- Acetyl-CoA / 3-Oxopropanoate

Reactions
- 3-Oxopropanoate + CoA + NAD+ <=> Acetyl-CoA + CO2 + NADH + H+ (R00705)
- 3-Oxopropanoate + CoA + NADP+ <=> Acetyl-CoA + CO2 + NADPH + H+ (R00706)

Pathways
- beta-Alanine metabolism (rn00410)
- Inositol phosphate metabolism (rn00562)
- Propanoate metabolism (rn00640)
- Metabolic pathways (rn01100)
- Microbial metabolism in diverse environments (rn01120)
- Carbon metabolism (rn01200)

Orthologs
- malonate-semialdehyde dehydrogenase (acetylating) / methylmalonate-semialdehyde dehydrogenase [EC:1.2.1.18 1.2.1.27] (K00140)
